Organism: Yersinia enterocolitica serotype O:8 / biotype 1B (strain NCTC 13174 / 8081)

Sub-pathway: phosphatidylglycerol from CDP-diacylglycerol
Step 1 of 2: CDP-diacylglycerol--glycerol-3-phosphate 3-phosphatidyltransferase, gene pgsA (YE1829), UniProt A1JLU9, EC 2.7.8.5
  a CDP-1,2-diacyl-sn-glycerol + sn-glycerol 3-phosphate = a 1,2-diacyl-sn-glycero-3-phospho-(1'-sn-glycero-3'-phosphate) + CMP + H(+) [RHEA:12593]
  Location: Cell inner membrane; Multi-pass membrane protein
  Evidence for the pathway: by sequence model

Pathway: phosphatidylglycerol biosynthesis (phospholipid metabolism) in Yersinia enterocolitica serotype O:8 / biotype 1B (strain NCTC 13174 / 8081).
